Other reactions (part 1 of 10)

ModelSEED model template for Gram-negative bacteria, version 7. Each reaction is followed by the functional roles that bring it into a model.

O2 + 2 2-Nitropropane => 2 H+ + 2 Nitrite + 2 Acetone (rxn00019; gapfilling)
Benzoin <=> 2 Benzaldehyde (rxn00021; conditional)
2 Propanal <=> Propioin (rxn00030; conditional)
2 Melitose <=> Sucrose + 1F-alpha-D-Galactosylraffinose (rxn00031; conditional)
O2 + 2 Choline => 2 H2O + 2 Betaine aldehyde (rxn00032; gapfilling)
O2 + 1,2-Bis(4-hydroxy-3-methoxyphenyl)ethylene => 2 Vanillin (rxn00034; conditional)
H2O + Digallate <=> H+ + 2 Gallate (rxn00040; conditional)
H2O + Lecanoric acid <=> H+ + 2 Orsellinate (rxn00041; conditional)
O2 + 2 Inosine => 2 H2O + 2 5'-Oxoinosine (rxn00042; conditional)
2 Bilirubin-glucuronoside <=> Bilirubin + Bilirubin-bisglucuronoside (rxn00045; conditional)
2 1-O-Sinapoyl-beta-D-glucose <=> D-Glucose + 1,2-Bis-O-sinapoyl-beta-D-glucoside (rxn00046; conditional)
4-(4-Deoxy-beta-D-gluc-4-enuronosyl)-D-galacturonate <=> 2 5-Dehydro-4-deoxy-D-glucuronate (rxn00047; gapfilling)
O2 + 2 H+ + 2 4-Imidazolone-5-propanoate => 2 Hydantoin-propionate (rxn00050; gapfilling)
O2 + 2 Prostaglandin H2 => 2 PGG2 (rxn00053; gapfilling)
3 S-Adenosyl-L-methionine <=> 4 H+ + 3 5-Methylthioadenosine + Nicotianamine (rxn00055; conditional)
2 H2O + ATP => 2 Phosphate + AMP + 3 H+ (rxn00061; conditional)
H2O + ATP + H+ => NH3 + ITP (rxn00064; spontaneous)
NAD + 2 CoA + H+ <=> NADH + CoA-disulfide (rxn00067; conditional)
NAD + 2 GSH <=> NADH + H+ + Oxidized glutathione (rxn00070; conditional)
ATP + NADH => NADPH + ADP + H+ (rxn00078; conditional)
NADPH + H2O2 + H+ <=> 2 H2O + NADP (rxn00084; conditional)
H2O + ADP + H+ <=> NH3 + IDP (rxn00093; conditional)
ATP + (6S)-6-beta-Hydroxy-1,4,5,6-tetrahydronicotinamide-adenine dinucleotide => NADH + ADP + Phosphate + H+ (rxn00099; conditional)
ATP + PPi + H+ <=> ADP + Triphosphate (rxn00104; gapfilling)
  requires: Polyphosphate kinase (EC 2.7.4.1)
AMP + UTP + H+ => ADP + UDP (rxn00118; conditional)
S-Adenosyl-L-methionine <=> 5-Methylthioadenosine + 2-Aminobutan-4-olide (rxn00129; conditional)
H2O + P1,P2-Bis(5'-adenosyl) triphosphate <=> ADP + AMP + H+ (rxn00135; gapfilling)
H2O + S-Adenosyl-homocysteine + H+ <=> NH3 + S-Inosyl-L-homocysteine (rxn00142; conditional)
H2O + H+ + 2,3-Diaminopropionate <=> 2 NH3 + Pyruvate (rxn00144; conditional)
H2O + H+ + O-Carbamoyl-L-serine => CO2 + 2 NH3 + Pyruvate (rxn00158; conditional)
H2O + Acetylpyruvate <=> Pyruvate + Acetate + H+ (rxn00233; conditional)
H2O + GDP-glucose <=> D-Glucose + GDP (rxn00243; conditional)
erythro-3-Hydroxy-L-aspartate <=> NH3 + Oxaloacetate (rxn00253; conditional)
O2 + L-Malate => H2O2 + Oxaloacetate (rxn00264; conditional)
  requires: Malate:quinone oxidoreductase (EC 1.1.5.4)
H2O + NAD + Glycine <=> NADH + NH3 + Glyoxalate + H+ (rxn00268; conditional)
H2O + NAD + N-(Carboxymethyl)-D-alanine <=> NADH + Pyruvate + Glycine + H+ (rxn00271; conditional)
H2O + NAD + Alanopine <=> NADH + Pyruvate + L-Alanine + H+ (rxn00280; conditional)
erythro-3-Hydroxy-L-aspartate <=> Glycine + Glyoxalate (rxn00335; conditional)
H2O + S-Succinylglutathione <=> Succinate + GSH + H+ (rxn00352; conditional)
H2O + L-Serine O-sulfate <=> NH3 + Pyruvate + Sulfate + H+ (rxn00382; conditional)
H2O + D-Glucose 6-sulfate <=> D-Glucose + Sulfate + H+ (rxn00384; conditional)
CTP => PPi + H+ + 3',5'-Cyclic CMP (rxn00413; conditional)
H2O + O2 + N6-Methyl-L-lysine => H2O2 + L-Lysine + Formaldehyde (rxn00434; conditional)
H2O + 2 H+ + Citrulline => CO2 + NH3 + Ornithine (rxn00465; conditional)
H2O + NADP + N5-(L-1-Carboxyethyl)-L-ornithine <=> NADPH + Pyruvate + Ornithine + H+ (rxn00466; conditional)
H2O + L-Tryptophanamide <=> NH3 + L-Tryptophan (rxn00481; conditional)
NADPH + O2 + 3-Oxopropionyl-CoA => H2O + NADP + H+ + Malonyl-CoA (rxn00535; gapfilling)
H2O + D-Fructose 2,6-bisphosphate => Phosphate + 2 H+ + D-fructose-6-phosphate (rxn00550; conditional)
H2O + Glycocyamine <=> Glycine + Urea (rxn00561; conditional)
H2O + N-Amidino-L-aspartate <=> L-Aspartate + Urea (rxn00563; conditional)
NADP + trans-1,2-Dihydrobenzene-1,2-diol <=> NADPH + H+ + Catechol (rxn00585; conditional)
S + Sulfite <=> H2S2O3 (rxn00625; gapfilling)
H2O + NAD + beta-Alanopine <=> NADH + Pyruvate + H+ + beta-Alanine (rxn00655; conditional)
H2O + 3-Guanidinopropanoate <=> Urea + beta-Alanine (rxn00662; conditional)
CoA + 2 H+ + beta-Alanine <=> H2O + beta-Alanyl-CoA (rxn00663; gapfilling)
Phosphate + Laminariaceae <=> D-Glucose + Glucose-1-phosphate (rxn00699; conditional)
H+ + Uracil 5-carboxylate => CO2 + Uracil (rxn00716; conditional)
ATP + Anthranilate => PPi + H+ + N-Adenylylanthranilate (rxn00721; conditional)
Erythrulose 1-phosphate <=> Formaldehyde + H+ + Glycerone-phosphate (rxn00746; conditional)
H2O + Glycerol 2-phosphate => Phosphate + H+ + Glycerol (rxn00766; conditional)
H2O + Biotin amide <=> NH3 + BIOT (rxn00794; conditional)
H2O + Oxaloacetate 4-methyl ester <=> Oxaloacetate + H+ + Methanol (rxn00845; conditional)
H2O + Methyl sulfate <=> Sulfate + H+ + Methanol (rxn00846; conditional)
H2O + 2 NAD + L-Histidinol <=> 2 NADH + 3 H+ + L-Histidine (rxn00859; conditional)
H2O + sn-glycero-3-Phospho-1-inositol <=> H+ + Glycerol-3-phosphate + L-Inositol (rxn00889; conditional)
H2O + NADP + L-Valine <=> NADPH + NH3 + H+ + 3-Methyl-2-oxobutanoate (rxn00901; conditional)
2-Dehydropantoate <=> Formaldehyde + 3-Methyl-2-oxobutanoate (rxn00905; conditional)
Acetate + H+ + Phenol <=> H2O + PACT (rxn00924; conditional)
H2O + N4-(Acetyl-beta-D-glucosaminyl)asparagine <=> N-Acetyl-D-glucosamine + L-Asparagine (rxn00936; conditional)
H2O + S-Ribosylhomocysteine <=> D-Ribose + Homocysteine (rxn00955; gapfilling)
Carboxymethyloxysuccinate <=> Fumarate + Glycolate (rxn00981; conditional)
ATP + Agmatine => ADP + 2 H+ + N4-Phosphoagmatine (rxn01030; conditional)
Urea + Agmatine <=> H2O + 1,4-Diguanidinobutane (rxn01031; conditional)
H2O + Benzoylagmatine <=> Agmatine + Benzoate (rxn01038; conditional)
H+ + L-Valine => CO2 + Isobutylamine (rxn01046; conditional)
ATP + CELB => ADP + H+ + cellobiose 6-phoshate (rxn01049; conditional)
O2 + CELB => H2O2 + Cellobiose-1,5-lactone (rxn01050; conditional)
CELB <=> D-Glucosyl-D-mannose (rxn01052; conditional)
H2O + (S)-2-O-Sulfolactate <=> Sulfate + H+ + L-Lactate (rxn01055; gapfilling)
H2O + Cholesteryl-beta-D-glucoside <=> D-Glucose + Cholesterol (rxn01065; conditional)
H2O + D-Glucurono-6,2-lactone <=> H+ + Glucuronate (rxn01082; conditional)
H2O + Isoflurophate <=> 2 H+ + F- + Diisopropyl phosphate (rxn01118; conditional)
NADP + 2-keto-3-deoxygluconate <=> NADPH + H+ + (4S,5S)-4,5-Dihydroxy-2,6-dioxohexanoate (rxn01125; conditional)
ADP + Thymidine <=> AMP + 2 H+ + dTMP (rxn01144; conditional)
AMP + Thymidine <=> Adenosine + dTMP (rxn01147; conditional)
KDO <=> Pyruvate + D-Arabinose (rxn01151; conditional)
H2O + NADP + N-Methyl-L-alanine <=> NADPH + Pyruvate + H+ + Methanamine (rxn01158; conditional)
H2O + N-Methyl-2-oxoglutaramate <=> 2-Oxoglutarate + Methanamine (rxn01161; conditional)
H2O + Methylguanidine <=> Urea + Methanamine (rxn01162; conditional)
ATP + CoA + Arachidonate => PPi + AMP + Arachidonyl-CoA (rxn01168; conditional)
H2O + D-Glucose 6-sulfate <=> Sulfate + H+ + beta-D-Glucose (rxn01170; gapfilling)
ADP + Phosphate + H+ + 10-Formyltetrahydrofolate <=> H2O + ATP + 5-Formyltetrahydrofolate (rxn01209; gapfilling)
Isopentenyldiphosphate + DMAPP => PPi + H+ + Neryl diphosphate (rxn01214; conditional)
H2O + Lactose-6-phosphate => Phosphate + LACT (rxn01228; gapfilling)
H2O + NAD + Tauropine <=> NADH + Pyruvate + H+ + Taurine (rxn01232; conditional)
NAD + Butyrate <=> NADH + H+ + 2-Butenoate (rxn01237; conditional)
UDP-glucose + H+ + Niacin <=> UDP + N-Glucosylnicotinate (rxn01263; conditional)
Glycine + Niacin <=> H2O + Nicotinurate (rxn01264; gapfilling)
H2O + 2-Phospho-D-glycerate => Phosphate + Glycerate (rxn01282; conditional)
NAD + L-Arabinose <=> NADH + H+ + L-Arabinono-1,5-lactone (rxn01288; gapfilling)
L-threo-3-Phenylserine <=> Glycine + Benzaldehyde (rxn01295; conditional)
H2O + N-Acetyl-O-acetylneuraminate <=> Acetate + H+ + Neu5Ac (rxn01321; conditional)
2 NADP + Tetrahydrobiopterin <=> 2 NADPH + 2 H+ + Biopterin (rxn01323; conditional)
NADP + D-glucitol 6-phosphate <=> NADPH + H+ + D-mannose-6-phosphate (rxn01328; conditional)
CTP + Sedoheptulose7-phosphate => H+ + CDP + Sedoheptulose 1,7-bisphosphate (rxn01346; gapfilling)
UTP + Sedoheptulose7-phosphate => UDP + H+ + Sedoheptulose 1,7-bisphosphate (rxn01347; gapfilling)
Acetyl-CoA + H2S => CoA + Thioacetate (rxn01349; conditional)
NADP + S-Dihydroorotate <=> NADPH + H+ + Orotate (rxn01359; conditional)
H2O + Phosphocreatine => Phosphate + Creatine (rxn01372; conditional)
ATP + Kanamycin A => ADP + Kanamycin 3'-phosphate (rxn01378; conditional)
UDP-glucose + Pyridoxol <=> UDP + 5'-O-beta-D-Glucosylpyridoxine (rxn01399; conditional)
NAD + D-Carnitine <=> NADH + H+ + 3-Dehydrocarnitine (rxn01407; conditional)
H2O + L-Carnitinamide <=> NH3 + Carnitine (rxn01408; conditional)
NADP + Sphingoid <=> NADPH + H+ + 3-Ketosphingosine (rxn01412; gapfilling)
NADH + H+ + 2-Oxoadipate <=> NAD + 2-Hydroxyadipate (rxn01417; conditional)
H+ + Lipoamide + 2-Oxoadipate => CO2 + S-Glutaryldihydrolipoamide (rxn01424; gapfilling)
H+ + D-Galacturonate <=> H2O + D-Galacturonolactone (rxn01458; gapfilling)
Geranyldiphosphate => PPi + H+ + Terpinolene (rxn01472; conditional)
L-Dopa <=> NH3 + Caffeate (rxn01498; gapfilling)
UDP-glucose + Sterol <=> UDP + Sterol 3-beta-D-glucoside (rxn01525; conditional)
Retinal <=> 11-cis-Retinal (rxn01532; conditional)
ATP + Xylitol => ADP + Xylitol 5-phosphate (rxn01540; conditional)
2 H2O + Malonylurea <=> Urea + Malonate (rxn01542; gapfilling)
O2 + H+ + Quercetin => CO + 2-Protocatechoylphloroglucinolcarboxylate (rxn01555; conditional)
H2O + N-D-Ribosylpyrimidine <=> H+ + D-Ribose + Pyrimidine (rxn01563; conditional)
NADPH + O2 + H+ + L-Menthol => H2O + NADP + p-Menthane-3,8-diol (rxn01567; conditional)
UDP-glucose + L-Menthol <=> UDP + (-)-Menthyl O-beta-D-glucoside (rxn01568; conditional)
Quinate + Feruloyl-CoA => CoA + O-Feruloylquinate (rxn01572; conditional)
L-Valine + 3MOP <=> 3-Methyl-2-oxobutanoate + L-Isoleucine (rxn01577; conditional)
NADP + Pregnenolone <=> NADPH + H+ + Progesterone (rxn01587; gapfilling)
ATP + Streptomycin => PPi + H+ + 3''-Adenylylstreptomycin (rxn01594; conditional)
ATP + Streptomycin => ADP + Streptomycin 3''-phosphate (rxn01595; conditional)
(1-Hydroxycyclohexan-1-yl)acetyl-CoA <=> Acetyl-CoA + H+ + Cyclohexanone (rxn01599; conditional)
trans-Aconitate <=> cis-Aconitate (rxn01606; conditional)
NAD + Mevalonic acid <=> NADH + Mevaldate (rxn01608; conditional)
NADP + Mevalonic acid <=> NADPH + Mevaldate (rxn01609; conditional)
UDP-glucose + H+ + (E)-Cinnamate <=> UDP + trans-Cinnamoyl beta-D-glucoside (rxn01614; conditional)
NADP + 1,2-Propanediol <=> NADPH + H+ + L-Lactaldehyde (rxn01617; conditional)
H2O + L-5-Carboxymethylhydantoin <=> H+ + N-Carbamoyl-L-aspartate (rxn01638; conditional)
Phosphate + N-D-Ribosylpyrimidine <=> H+ + Pyrimidine + Ribose 1-phosphate (rxn01650; conditional)
D-threo-Isocitric acid <=> D-erythro-Isocitric acid (rxn01665; conditional)
H2O + Nebularine <=> D-Ribose + Purine (rxn01683; conditional)
Phosphate + Nebularine <=> Purine + Ribose 1-phosphate (rxn01684; conditional)
H2O + H+ + Urethane => CO2 + NH3 + Ethanol (rxn01698; conditional)
CELB + Chinone <=> Quinol + Cellobiose-1,5-lactone (rxn01700; conditional)
Retinol <=> 11-cis-Retinol (rxn01703; conditional)
NADP + Shikimate <=> NADPH + H+ + 5-Dehydroshikimate (rxn01741; gapfilling)
NADPH + O2 + Questin => NADP + Demethylsulochrin (rxn01744; conditional)
H2O + D-Xylono-1,4-lactone <=> H+ + D-Xylonate (rxn01752; conditional)
ATP + Phycite => ADP + D-Erythritol 4-phosphate (rxn01754; conditional)
NADP + Phycite <=> NADPH + H+ + D-Erythrulose (rxn01755; gapfilling)
H2O + Quercitrin <=> H+ + Quercetin + L-Rhamnose (rxn01760; conditional)
3 H+ + 3 Malonyl-CoA + Benzoyl-CoA => 4 CoA + 3 CO2 + 2,4,6-Trihydroxybenzophenone (rxn01770; conditional)
NADPH + O2 + 2 H+ + Benzoyl-CoA => H2O + NADP + 3-Hydroxybenzoyl-CoA (rxn01771; conditional)
NAD + D-Mannonate <=> NADH + H+ + D-Mannuronate (rxn01776; conditional)
NADP + D-Mannonate <=> NADPH + H+ + D-Mannuronate (rxn01777; conditional)
NADP + Hexadecanal <=> NADPH + H+ + 2-trans-Hexadecenal (rxn01782; conditional)
Malonyl-CoA + D-Tryptophan => CoA + H+ + N2-Malonyl-D-tryptophan (rxn01798; conditional)
NADPH + H+ + Testosterone <=> NADP + Androstenediol (rxn01810; gapfilling)
NADPH + O2 + H+ + Testosterone => H2O + NADP + 19-Hydroxytestosterone (rxn01811; gapfilling)
H2O + Trimetaphosphate <=> Triphosphate (rxn01813; conditional)
NADH + O2 + H+ + 3-Hydroxyphenylacetate => H2O + NAD + Homogentisate (rxn01821; conditional)
NAD + Lactaldehyde <=> NADH + H+ + 2-Oxopropanal (rxn01835; conditional)
NADH + O2 + H+ + Toluol => H2O + NAD + Phenylcarbinol (rxn01852; gapfilling)
H2O + H+ + N-CBZ-glycine => CO2 + Glycine + Phenylcarbinol (rxn01853; conditional)
H2O + H+ + N(alpha)-Benzyloxycarbonyl-L-leucine => CO2 + L-Leucine + Phenylcarbinol (rxn01854; conditional)
NAD + Cyclopentanol <=> NADH + H+ + Cyclopentanone (rxn01855; conditional)
H2O + NAD + (CH3)3N <=> NADH + 2 H+ + (CH3)3NO (rxn01861; conditional)
S-Adenosyl-L-methionine + Methyl sulfide <=> S-Adenosyl-homocysteine + Trimethylsulfonium (rxn01874; conditional)
NAD + Dinoprostone <=> NADH + H+ + (5Z,13E)-11alpha-Hydroxy-9,15-dioxoprost-13-enoate (rxn01880; conditional)
H2O + 2-Deoxy-D-glucose 6-phosphate => Phosphate + H+ + 2-Deoxy-D-glucose (rxn01883; conditional)
  requires: 2-deoxyglucose-6-phosphate hydrolase (EC 3.1.3.68)
H2O + N-Acylneuraminate 9-phosphate => Phosphate + H+ + N-Acylneuraminate (rxn01890; conditional)
NADP + Coprostan-3-one <=> NADPH + H+ + Cholestenone (rxn01900; conditional)
NADP + 5alpha-Cholestan-3-one <=> NADPH + H+ + Cholestenone (rxn01901; conditional)
Styrene oxide <=> alpha-Tolualdehyde (rxn01904; conditional)
H2O + Glycerol 1,2-cyclic phosphate <=> H+ + Glycerol-3-phosphate (rxn01916; gapfilling)
H+ + 2-Dehydro-D-gluconate <=> H2O + 2-Dehydro-D-glucono-1,5-lactone (rxn01922; gapfilling)
ATP + H+ + 2-Phospho-D-glycerate => ADP + DPG (rxn01926; conditional)
NADP + PGF2a <=> NADPH + H+ + Prostaglandin D2 (rxn01942; conditional)
Phosphate + N-Acetyl-D-mannosamine <=> H2O + N-Acetylmannosamine 6-phosphate (rxn01952; conditional)
NADPH + O2 + H+ + 4-Hydroxybenzyl cyanide => H2O + NADP + 4-Hydroxymandelonitrile (rxn01954; conditional)
H2O + Deoxynucleoside 3'-phosphate => Phosphate + H+ + Deoxynucleoside (rxn01988; conditional)
NAD + Cholate <=> NADH + H+ + 3alpha,12alpha-Dihydroxy-7-oxo-5beta-cholanate (rxn02012; conditional)
NADP + Cholate <=> NADPH + H+ + 3alpha,7alpha-Dihydroxy-12-oxo-5beta-cholanate (rxn02013; conditional)
Cholate <=> H2O + 3alpha,12alpha-Dihydroxy-5beta-chol-6-enoate (rxn02016; gapfilling)
NADP + Hg <=> NADPH + H+ + Hg2+ (rxn02021; conditional)
  requires: Mercuric ion reductase (EC:1.16.1.1)
H2O2 + 2 H+ + 2 I- <=> 2 H2O + I2 (rxn02022; conditional)
(R)-10-Hydroxystearate <=> H2O + Oleate (rxn02023; conditional)
H2O + H+ + Pterin <=> NH3 + Lumazine (rxn02024; conditional)
NADPH + H+ + Cortisol <=> NADP + 11beta,17alpha,21-Trihydroxypregnenolone (rxn02040; gapfilling)
ATP + D-Hexose => ADP + D-Hexose 6-phosphate (rxn02042; conditional)
S-Adenosyl-L-methionine + Pyridine <=> S-Adenosyl-homocysteine + N-Methylpyridinium (rxn02054; conditional)
S-Adenosyl-L-methionine + Bergaptol <=> S-Adenosyl-homocysteine + H+ + Bergapten (rxn02068; conditional)
NADP + 4,5alpha-Dihydrocortisone <=> NADPH + H+ + Cortisone (rxn02069; conditional)
NAD + D-Iditol <=> NADH + H+ + D-Sorbose (rxn02073; conditional)
Flavanone <=> 2'-Hydroxychalcone (rxn02075; conditional)
Sinapoyl-CoA + Glucarate => CoA + O-Sinapoylglucarate (rxn02076; conditional)
H2O + Phloretin <=> H+ + Phloretate + Phloroglucinol (rxn02077; conditional)
NADP + Scytalone <=> NADPH + H+ + 1,3,6,8-Naphthalenetetrol (rxn02079; conditional)
Scytalone <=> H2O + 1,3,8-Naphthalenertriol (rxn02080; conditional)
H2O + NADP + (+)-Medicarpin <=> NADPH + H+ + Vestitone (rxn02086; gapfilling)
H2O + Valeramide <=> NH3 + Valerate (rxn02105; conditional)
H2O + NAD + 2-Propyn-1-al <=> NADH + 2 H+ + Propynoate (rxn02106; conditional)
H2O + Aspirin <=> Acetate + H+ + SALC (rxn02108; conditional)
NAD + Borneol <=> NADH + H+ + (-)-Camphor (rxn02111; conditional)
UDP-glucose + 4-Coumarate <=> UDP + 4-O-beta-D-Glucosyl-4-hydroxycinnamate (rxn02117; conditional)
NADH + O2 + H+ + Naphthalene => NAD + trans-1,2-Dihydronaphthalene-1,2-diol (rxn02124; gapfilling)
NAD + Tartronic acid <=> NADH + H+ + Oxomalonate (rxn02126; conditional)
NADP + 7,8-Dihydrobiopterin <=> NADPH + H+ + Sepiapterin (rxn02132; conditional)
S-Adenosyl-L-methionine + Xanthotoxol <=> S-Adenosyl-homocysteine + H+ + Methoxsalen (rxn02136; conditional)
H2O + 2 NADP + dTDPglucose <=> 2 NADPH + 3 H+ + dTDP-D-glucuronate (rxn02137; gapfilling)
dTDPglucose <=> dTDP-galactose (rxn02138; conditional)
H2O + Chlorogenate <=> H+ + Quinate + Caffeate (rxn02149; conditional)
Glucarate + Chlorogenate <=> Quinate + 2-O-Caffeoylglucarate (rxn02150; conditional)
NAD + (R)-2-Hydroxystearate <=> NADH + H+ + 2-Oxostearate (rxn02163; conditional)
NAD + (S)-2-Hydroxystearate <=> NADH + H+ + 2-Oxostearate (rxn02164; conditional)
NADPH + H+ + Cinnamaldehyde <=> NADP + Styrylcarbinol (rxn02189; conditional)
H2O + 3'-Ribonucleotide => Phosphate + H+ + Ribonucleoside (rxn02195; conditional)
(2R,3S)-2,3-Dimethylmalate <=> H2O + Dimethylmaleic acid (rxn02203; gapfilling)
UTP + L-Arabinose 1-phosphate => PPi + H+ + UDP-L-arabinose (rxn02208; gapfilling)
H2O + ATP + L-2-Aminoadipate => 2 Phosphate + H+ + alpha-Aminoadipoyl-C6-AMP (rxn02225; gapfilling)
HCN + Mercaptopyruvate <=> Pyruvate + H+ + Thiocyanate (rxn02230; conditional)
NADP + beta D-Galactose <=> NADPH + H+ + 3-Keto-beta-D-galactose (rxn02233; gapfilling)
Pyrazole + O-Acetyl-L-serine <=> Acetate + H+ + beta-Pyrazol-1-ylalanine (rxn02248; conditional)
2 H+ + Hexose + Phosphoramidate <=> NH3 + alpha-D-Hexose 1-phosphate (rxn02255; conditional)
NADP + (R)-Pantolactone <=> NADPH + H+ + 2-Dehydropantolactone (rxn02259; conditional)
ADP + Phosphate + 3-Hydroxypropanoyl-CoA <=> ATP + CoA + H+ + Hydracrylic acid (rxn02260; conditional)
NAD + 2-Methylbutyryl-CoA <=> NADH + H+ + Tiglyl-CoA (rxn02267; conditional)
NAD + CoA + 3MOP <=> NADH + CO2 + 2-Methylbutyryl-CoA (rxn02269; conditional)
NAD + 3beta-Hydroxy-delta5-steroid <=> NADH + H+ + 3-Oxo-delta5-steroid (rxn02272; conditional)
H2O + Dihydroresorcinol <=> H+ + 5-Oxohexanoate (rxn02298; conditional)
NAD + 16alpha-Hydroxysteroid <=> NADH + H+ + 16-Oxosteroid (rxn02307; conditional)
NADP + 16alpha-Hydroxysteroid <=> NADPH + H+ + 16-Oxosteroid (rxn02308; conditional)
16alpha-Hydroxysteroid <=> 16beta-Hydroxysteroid (rxn02309; conditional)
S-Adenosyl-L-methionine + 11-O-Demethyl-17-O-deacetylvindoline <=> S-Adenosyl-homocysteine + H+ + Deacetylvindoline (rxn02310; conditional)
Urea + 2-Oxo-5-aminovalerate <=> H2O + 2-Oxo-5-guanidinopentanoate (rxn02327; gapfilling)
H2O + 3',5'-Cyclic nucleotide <=> Nucleoside 5'-phosphate (rxn02334; conditional)
NADPH + O2 + H+ + 2-Hydroxycyclohexan-1-one => H2O + NADP + 6-Hydroxyhexan-6-olide (rxn02349; conditional)
ATP + DPG => ADP + Phosphate + H+ + cDPG (rxn02362; conditional)
  requires: Cyclic 2,3-diphosphoglycerate-synthetase
Provitamin D3 <=> Vitamin D3 (rxn02372; gapfilling)
NADP + Vermelone <=> NADPH + H+ + 1,3,8-Naphthalenertriol (rxn02381; conditional)
NAD + 17alpha,20alpha-Dihydroxypregn-4-en-3-one <=> NADH + H+ + 17alpha-Hydroxyprogesterone (rxn02383; gapfilling)
NADP + 17alpha-Hydroxypregnenolone <=> NADPH + H+ + 17alpha-Hydroxyprogesterone (rxn02386; gapfilling)
H2O + sn-glycero-3-Phospho-1-inositol <=> H+ + Glycerol + Inositol 1-phosphate (rxn02389; conditional)
H2O + D-myo-Inositol 1,2-cyclic phosphate <=> H+ + Inositol 1-phosphate (rxn02390; conditional)
3-Lysolecithin <=> 2-Lysolecithin (rxn02391; conditional)
NADPH + O2 + H+ + N,N-Dimethylaniline => H2O + NADP + N,N-Dimethylaniline N-oxide (rxn02398; conditional)
NADP + 1-Palmitoylglycerol 3-phosphate <=> NADPH + Palmitoylglycerone phosphate (rxn02410; conditional)
Octopamine => NH3 + 4-Hydroxyphenylacetaldehyde (rxn02411; conditional)
  requires: octopamine dehydratase (EC 4.2.1.87)
1-(4-Hydroxyphenyl)-2-(methylamino)ethanol <=> Methanamine + 4-Hydroxyphenylacetaldehyde (rxn02412; conditional)
CTP + N-Methylethanolamine phosphate => PPi + CDP-N-methylethanolamine (rxn02421; conditional)
H2O + L-methylmalonyl-CoA => CoA + H+ + Methylmalonate (rxn02425; conditional)
ATP + Dihydrostreptomycin 6-phosphate => ADP + Dihydrostreptomycin 3'alpha,6-bisphosphate (rxn02436; conditional)
NADPH + O2 + 17alpha-Hydroxypregnenolone => H2O + NADP + Acetate + DHA (rxn02443; conditional)
H2O + N4-(Acetyl-beta-D-glucosaminyl)asparagine <=> L-Aspartate + H+ + N-Acetyl-beta-D-glucosaminylamine (rxn02452; conditional)
H2O + 2',3'-Cyclic nucleotide <=> Nucleoside 2'-phosphate (rxn02453; conditional)
H2O + 2',3'-Cyclic nucleotide <=> Nucleoside 3'-phosphate (rxn02454; conditional)
NAD + 3-(3,5-Diiodo-4-hydroxyphenyl)lactate <=> NADH + H+ + 3,5-Diiodo-4-hydroxyphenylpyruvate (rxn02459; conditional)
H2O + 1,8-Diazacyclotetradecane-2,9-dione <=> N-(6-Aminohexanoyl)-6-aminohexanoate (rxn02468; conditional)
NADP + 2,6-Dioxo-6-phenylhexanoate <=> NADPH + H+ + 2,6-Dioxo-6-phenylhexa-3-enoate (rxn02479; conditional)
O2 + 1-Hydroxy-2-naphthoate => H+ + trans-2'-Carboxybenzalpyruvate (rxn02482; conditional)
NAD + 1-Acyl-2-oleoyl-sn-glycero-3-phosphocholine <=> NADH + H+ + 1-Acyl-2-linoleoyl-sn-glycero-3-phosphocholine (rxn02486; conditional)
NADH + O2 + H+ + 1-Acyl-2-oleoyl-sn-glycero-3-phosphocholine => H2O + NAD + 1-Acyl-2-[(S)-12-hydroxyoleoyl]-sn-glycero-3-phosphocholine (rxn02487; conditional)
H2O + D-Galactosyl-D-galactosyl-D-glucosyl-N-acylsphingosine <=> Galactose + LacCer (rxn02492; gapfilling)
NADP + 3alpha,7alpha,12beta-Trihydroxy-5beta-cholanate <=> NADPH + H+ + 3alpha,7alpha-Dihydroxy-12-oxo-5beta-cholanate (rxn02498; conditional)
NAD + Sequoyitol <=> NADH + H+ + D-5-O-Methyl-2,3,5/4,6-pentahydroxycyclohexanone (rxn02500; conditional)
NADP + D-Pinitol <=> NADPH + H+ + D-5-O-Methyl-2,3,5/4,6-pentahydroxycyclohexanone (rxn02501; conditional)
NAD + 5beta-Cholestane-3alpha,7alpha,12alpha,26-tetrol <=> NADH + H+ + 3alpha,7alpha,12alpha-Trihydroxy-5beta-cholestan-26-al (rxn02506; conditional)
H2O + 4-Deoxy-beta-D-gluc-4-enuronosyl-(1,3)-N-acetyl-D-galactosamine 4-sulfate <=> Sulfate + H+ + 4-Deoxy-beta-D-gluc-4-enuronosyl-(1,3)-N-acetyl-D-galactosamine (rxn02511; conditional)
H2O + 4-Deoxy-beta-D-gluc-4-enuronosyl-(1,3)-N-acetyl-D-galactosamine 6-sulfate <=> Sulfate + H+ + 4-Deoxy-beta-D-gluc-4-enuronosyl-(1,3)-N-acetyl-D-galactosamine (rxn02512; conditional)
NADP + PGI2 <=> NADPH + H+ + (5Z,13E)-6,9alpha-Epoxy-11alpha-hydroxy-15-oxoprosta-5,13-dienoate (rxn02513; conditional)
H2O + DMAPP => PPi + H+ + Prenol (rxn02524; conditional)
UDP-glucose + CH3-N(O)=N-CH2OH <=> UDP + Cycasin (rxn02530; conditional)
UDP-glucose + Daphnetin <=> UDP + Daphnin (rxn02531; conditional)
UDP-glucose + Saligenin <=> UDP + Salicin (rxn02538; conditional)
H+ + Tropine + Tropate <=> H2O + Daturine (rxn02543; gapfilling)
NADP + 2-Propen-1-ol <=> NADPH + H+ + Propenal (rxn02549; conditional)
UDP-glucose + Alizarin <=> UDP + 1-Hydroxy-2-(beta-D-glucosyloxy)-9,10-anthraquinone (rxn02550; conditional)
H2O + N-Feruloylglycine <=> Glycine + Ferulate (rxn02555; conditional)
NAD + Indan-1-ol <=> NADH + H+ + Indanone (rxn02558; conditional)
NADP + Indan-1-ol <=> NADPH + H+ + Indanone (rxn02559; conditional)
NADP + L-Xylose <=> NADPH + H+ + L-Xylono-1,4-lactone (rxn02560; conditional)
2 H2O + Ricinine <=> NH3 + 3-Carboxy-4-methoxy-N-methyl-2-pyridone (rxn02567; conditional)
3 H2O + 4 NADP + Selenide <=> 4 NADPH + 2 H+ + Selenite (rxn02570; gapfilling)
ATP + Viomycin => ADP + H+ + O-Phosphoviomycin (rxn02576; conditional)
H2O + Cetraxate benzyl ester <=> H+ + Phenylcarbinol + Cetraxate (rxn02579; conditional)
H2O + Galactosylglycerol <=> Glycerol + Galactose (rxn02581; conditional)
H2O + N-Methylhexanamide <=> Methanamine + Hexanoate (rxn02584; conditional)
Kievitone hydrate <=> H2O + Kievitone (rxn02586; conditional)
  requires: kievitone hydratase (EC 4.2.1.95)
2 H2O + Evodin <=> 2 H+ + Limonoate (rxn02588; gapfilling)
ATP + CoA + Phytanate => PPi + AMP + Phytanoyl-CoA (rxn02594; conditional)
S-Adenosyl-L-methionine + O-Demethylpuromycin <=> S-Adenosyl-homocysteine + H+ + Puromycin (rxn02595; conditional)
NADH + O2 + Taxifolin => H2O + NAD + 2,3-Dihydrogossypetin (rxn02599; conditional)
NADPH + O2 + Taxifolin => H2O + NADP + 2,3-Dihydrogossypetin (rxn02600; conditional)
Mandelonitrile + Vicianose <=> H2O + (R)-Vicianin (rxn02604; conditional)
NADP + Coformycin <=> NADPH + H+ + 8-Oxocoformycin (rxn02606; conditional)
D-Fuconate <=> H2O + 2-Dehydro-3-deoxy-D-fuconate (rxn02608; conditional)
5alpha-Ergosta-7,22-diene-3beta,5-diol <=> H2O + Ergosterol (rxn02612; conditional)
Ergosterol <=> Vitamin D2 (rxn02613; gapfilling)
UDP-glucose + Gibberellin <=> UDP + Gibberellin 2-O-beta-D-glucoside (rxn02614; conditional)
H2O + 2,1' dianhydride <=> Inulobiose (rxn02615; conditional)
NADPH + O2 + H+ + Albendazole => H2O + NADP + Albendazole S-oxide (rxn02635; conditional)
NADP + Chlordecone alcohol <=> NADPH + H+ + Kepone (rxn02637; conditional)
(24R,28R)-Fucosterol epoxide <=> Acetaldehyde + Desmosterol (rxn02643; conditional)
H+ + Octadecanal <=> CO + Heptadecane (rxn02647; conditional)
2 HCN + Homocystine <=> H+ + Homocysteine + Thiocyanate + 2-Amino-4-cyanobutanoic acid (rxn02648; gapfilling)
S-Adenosyl-L-methionine + Isoorientin <=> S-Adenosyl-homocysteine + H+ + Isoscoparin (rxn02649; conditional)
H2O + NAD + (2S)-2-{[1-(R)-Carboxyethyl]amino}pentanoate <=> NADH + Pyruvate + H+ + L-Norvaline (rxn02650; conditional)
CoA + H+ + (2S,3S)-2-Hydroxytridecane-1,2,3-tricarboxylate <=> H2O + Oxaloacetate + Lauroyl-CoA (rxn02652; conditional)
O2 + 2 H+ + Rifamycin B => H2O2 + Rifamycin O (rxn02653; conditional)
H2O + Stipitatonate => CO2 + H+ + Stipitatate (rxn02656; conditional)
NAD + (+)-cis-Sabinol <=> NADH + H+ + (+)-Sabinone (rxn02659; conditional)
S-Adenosyl-L-methionine + 2-Iodophenol <=> S-Adenosyl-homocysteine + H+ + 2-Iodophenol methyl ether (rxn02660; conditional)
H+ + 3-Oxododecanoate => CO2 + 2-Undecanone (rxn02661; conditional)
NADP + 7beta-Hydroxysteroid <=> NADPH + H+ + 7-Oxosteroid (rxn02665; conditional)
NADH + H+ + Asparagusate <=> NAD + 3-Mercapto-2-mercaptomethylpropanoate (rxn02668; conditional)
NAD + 23,24-Dihydrocucurbitacin <=> NADH + H+ + Cucurbitacin (rxn02670; conditional)
NADP + 23,24-Dihydrocucurbitacin <=> NADPH + H+ + Cucurbitacin (rxn02671; conditional)
Cycloartenol <=> Zymosterol + Propene (rxn02672; gapfilling)
ATP + D-Hamamelose => ADP + D-Hamamelose 2(1)-phosphate (rxn02673; conditional)
ATP + Hygromycin B => ADP + 7''-O-Phosphohygromycin (rxn02674; conditional)
ATP + Romicil => ADP + H+ + Oleandomycin 2'-O-phosphate (rxn02682; conditional)
H2O + Nonane-4,6-dione <=> H+ + Butyrate + 2-Pentanone (rxn02683; conditional)
Isopiperitenone <=> Piperitenone (rxn02684; conditional)
NAD + 5,12-Dihydroxanthommatin <=> NADH + H+ + Xanthommatin (rxn02686; conditional)
NAD + (R)-Mandelate <=> NADH + H+ + Benzoylformate (rxn02687; conditional)
NAD + (S)-Mandelate <=> NADH + H+ + Benzoylformate (rxn02689; gapfilling)
2 DMAPP + Aspulvinone E => 2 PPi + 2 H+ + Aspulvinone H (rxn02693; conditional)
H2O + H+ + Blasticidin S <=> NH3 + Deaminohydroxyblasticidin S (rxn02694; conditional)
H2O + Diketopiperazine <=> Glycylglycine (rxn02700; conditional)
NADPH + O2 + H+ + Indolelactate => H2O + NADP + 6-Hydroxyindolelactate (rxn02701; gapfilling)
ATP + Volemulose => ADP + Sedoheptulose 1-phosphate (rxn02703; conditional)
NADP + (2S)-Flavan-4-ol <=> NADPH + H+ + (2S)-Flavanone (rxn02709; conditional)
CoA + H+ + (3S,4S)-3-Hydroxytetradecane-1,3,4-tricarboxylate <=> H2O + 2-Oxoglutarate + Lauroyl-CoA (rxn02721; conditional)
NAD + Leukotriene B4 <=> NADH + H+ + 12-Keto-LTB4 (rxn02724; gapfilling)
NADP + Leukotriene B4 <=> NADPH + H+ + 12-Keto-LTB4 (rxn02725; gapfilling)
H2O + Leukotriene C4 <=> L-Glutamate + LTD4 (rxn02727; conditional)
NADPH + H+ + UDP-4-oxo-6-deoxy-D-glucose <=> NADP + UDP-L-rhamnose (rxn02735; gapfilling)
NAD + 1,2-Dihydrosantonin <=> NADH + H+ + alpha-Santonin (rxn02738; conditional)
NADP + 1,2-Dihydrosantonin <=> NADPH + H+ + alpha-Santonin (rxn02739; conditional)
H2O + 1-Methyladenosine <=> D-Ribose + 1-Methyladenine (rxn02741; conditional)
NAD + 10-Hydroxydecanoate <=> NADH + H+ + 10-Oxodecanoate (rxn02742; conditional)
H+ + 3MOP => CO2 + 2-Methylbutanal (rxn02748; conditional)
NADP + 3-Nitropropanoate <=> NADPH + H+ + 3-Nitroacrylate (rxn02753; conditional)
H2O + Glycyrrhizin <=> Enoxolone + 1,2-beta-D-Glucuronosyl-D-glucuronate (rxn02755; conditional)
NADP + 3-Methyloxindole <=> NADPH + H+ + 3-Methyleneoxindole (rxn02763; conditional)
S-Adenosyl-L-methionine + 6-Hydroxymellein <=> S-Adenosyl-homocysteine + H+ + 6-Methoxymellein (rxn02765; conditional)
H2O + Xanthurenate <=> 4-(2-Amino-3-hydroxyphenyl)-2,4-dioxobutanoate (rxn02780; gapfilling)
NAD + 2-Butyne-1,4-diol <=> NADH + H+ + 4-Hydroxy-2-butynal (rxn02785; conditional)
Sinapoyl-CoA + Tartronic acid => CoA + Sinapoyltartronate (rxn02787; conditional)
H2O + 3-(ADP)-2-phosphoglycerate => Phosphate + H+ + 3-(ADP)-glycerate (rxn02790; conditional)
ATP + H+ + Isobutyrate => ADP + 2-Methylpropionyl phosphate (rxn02812; conditional)
CO2 + 4-Guanidinobutanal <=> H+ + 2-Oxoarginine (rxn02817; gapfilling)
Benzyl thiocyanate <=> Benzyl isothiocyanate (rxn02818; conditional)
H2O + Digalactosylceramide <=> Galactose + Cerebroside (rxn02822; gapfilling)
S-Adenosyl-L-methionine + Phenylethanolamine <=> S-Adenosyl-homocysteine + H+ + N-Methylphenylethanolamine (rxn02833; conditional)
H2O + NAD + 2-Acetamidofluorene <=> NADH + H+ + N-Hydroxy-2-acetamidofluorene (rxn02839; conditional)
H2O + NADP + 2-Acetamidofluorene <=> NADPH + H+ + N-Hydroxy-2-acetamidofluorene (rxn02840; conditional)
NAD + 2-Deoxy-D-gluconate <=> NADH + H+ + 3-Dehydro-2-deoxy-D-gluconate (rxn02842; conditional)
  requires: 2-deoxy-D-gluconate 3-dehydrogenase (EC 1.1.1.125)
Malonyl-CoA + 3,4-Dichloroaniline => CoA + N-(3,4-Dichlorophenyl)-malonamate (rxn02843; conditional)
H2O + 4-Acetamidobutanoyl-CoA <=> Acetate + 4-Aminobutanoyl-CoA (rxn02847; conditional)
2 NADP + (+/-)-trans-Acenaphthene-1,2-diol <=> 2 NADPH + 2 H+ + Acenaphthoquinone (rxn02850; conditional)
O-Acetyl-L-serine + 3,4-Dihydroxypyridine <=> Acetate + 2 H+ + 3-(3,4-Dihydroxypyridin-1-yl)-L-alanine (rxn02862; conditional)
NADP + 3alpha-Hydroxyglycyrrhetinate <=> NADPH + H+ + 3-Oxoglycyrrhetinate (rxn02868; conditional)
(3Z)-Dodecenoyl-CoA <=> H+ + (2E)-Dodecenoyl-CoA (rxn02869; conditional)
H2O + Penicillin G <=> PACT + 6-Aminopenicillanate (rxn02871; conditional)
NADP + Ethyl (R)-3-hydroxyhexanoate <=> NADPH + H+ + Ethyl butyrylacetate (rxn02872; conditional)
NADP + Ethyl (S)-3-hydroxyhexanoate <=> NADPH + H+ + Ethyl butyrylacetate (rxn02873; conditional)
UDP-glucose + Hydroxyanthraquinone <=> UDP + Glucosyloxyanthraquinone (rxn02874; conditional)
H2O + N-Acetylmuramoyl-Ala <=> L-Alanine + N-Acetyl-D-muramoate (rxn02875; conditional)
H2O + Bz-Arg-p-nitroanilide <=> H+ + p-Nitroaniline + N-Benzoyl-D-arginine (rxn02876; conditional)
H2O + Phorbol-12,13-dibutyrate <=> H+ + Butyrate + Phorbol 13-butanoate (rxn02879; conditional)
UDP-glucose + 13-Hydroxydocosanoate <=> UDP + 13-beta-D-Glucosyloxydocosanoate (rxn02880; conditional)
H+ + 5-Carboxy-2-oxohept-3-enedioate => CO2 + 2-Oxohept-3-enedioate (rxn02884; conditional)
H+ + 3-Hydroxy-L-glutamate => CO2 + GABOB (rxn02886; conditional)
2 H2O + 4-Chlorobenzyl cyanide <=> NH3 + 4-Chlorophenylacetate (rxn02891; conditional)
H2O + 4-Methylumbelliferyl acetate <=> Acetate + H+ + Hymecromone (rxn02892; conditional)
Tetrahydroxypteridine <=> H+ + Xanthine-8-carboxylate (rxn02902; conditional)
Geranylgeranyl diphosphate + sn-Glyceryl phosphate => PPi + H+ + sn-3-O-(Geranylgeranyl)glycerol 1-phosphate (rxn02903; gapfilling)
(S)-4-Hydroxymandelate <=> (R)-4-Hydroxymandelate (rxn02904; conditional)
NADP + 21-Hydroxypregnenolone <=> NADPH + H+ + DOC (rxn02906; gapfilling)
16alpha-Hydroxyprogesterone <=> H2O + 16-Dehydroprogesterone (rxn02908; conditional)
H2O + 2-Carboxy-D-arabinitol 1-phosphate => Phosphate + H+ + 2-Carboxy-D-arabinitol (rxn02909; conditional)
S-Adenosyl-L-methionine + Isobutyraldehyde oxime <=> S-Adenosyl-homocysteine + H+ + 2-Methylpropanal O-methyloxime (rxn02910; conditional)
NAD + (S)-3-(Imidazol-5-yl)lactate <=> NADH + H+ + Imidazole pyruvate (rxn02923; conditional)
NADP + (S)-3-(Imidazol-5-yl)lactate <=> NADPH + H+ + Imidazole pyruvate (rxn02924; conditional)
H2O + Dioctyl phthalate <=> H+ + 2-Ethyl-1-hexanol + 2-Ethylhexyl phthalate (rxn02932; conditional)
3-Phospho-D-erythronate <=> H2O + Phosphoenol-4-deoxy-3-tetrulosonate (rxn02936; conditional)
H+ + Lipoamide + 3MOP => CO2 + S-(2-Methylbutanoyl)-dihydrolipoamide (rxn02950; gapfilling)
2 NADH + 2 H+ + 4-Nitroquinoline 1-oxide <=> H2O + 2 NAD + 4-Hydroxyaminoquinoline N-oxide (rxn02951; conditional)
2 NADPH + 2 H+ + 4-Nitroquinoline 1-oxide <=> H2O + 2 NADP + 4-Hydroxyaminoquinoline N-oxide (rxn02952; conditional)
NAD + Propane-1,2-diol 1-phosphate <=> NADH + H+ + Acetol phosphate (rxn02958; conditional)
CO2 + Ciliatine <=> 2 H+ + Phosphonoalanine (rxn02960; gapfilling)
NADP + 7alpha-Hydroxycholesterol <=> NADPH + H+ + 7alpha-Hydroxycholest-4-en-3-one (rxn02973; conditional)
H2O + Methyl-2-alpha-L-fucopyranosyl-beta-D-galactoside <=> L-Fucose + Methyl beta-D-galactoside (rxn02977; conditional)